# HypR - Rhodobacterales

Organism: Rhodobacterales
Source: RegPrecise 3
Regulator type: Transcription factor
Regulation mode: activator (repressor)
Genomes: Roseovarius nubinhibens ISM (4 genes); Oceanicola granulosus HTCC2516 (5 genes); Paracoccus denitrificans PD1222 (15 genes)
Most common sites: TTGTGTCGACTCAA, CGTTGTCGACAAGG, CCTTGTCGACAACG, TCTTGTCGACAAAC, ACCTGTCGACAACG, TCATGTATGCAAAA

Regulated gene orthologs, most conserved first:
- hypR (Predicted regulator for proline and hydrohyproline utilization, GntR family): 3 of 3 genomes (ISM_10296, OG2516_07036, Pden_4868)
- hypS (Putative L-lactate/Malate dehydrogenase): 2 of 3 genomes (OG2516_07021, Pden_4866)
- hypE (Proline racemase /4-hydroxyproline epimerase (EC 5.1.1.8)): 2 of 3 genomes (OG2516_07016, Pden_4859)
- hypD (1-pyrroline-4-hydroxy-2-carboxylate deaminase (EC 3.5.4.22) # predicted): 2 of 3 genomes (OG2516_07031, Pden_4867)
- COG4664 (TRAP-type C4-dicarboxylate transport system, periplasmic component): 1 of 3 genomes (ISM_10311)
- COG3090 (TRAP-type C4-dicarboxylate transport system, small permease component): 1 of 3 genomes (ISM_10306)
- COG4663 (TRAP-type C4-dicarboxylate transport system, large permease component): 1 of 3 genomes (ISM_10301)
- hypY (Proline racemase /4-hydroxyproline epimerase (EC 5.1.1.8), possible pseudogene, inactive): 1 of 3 genomes (OG2516_07011)
- hypH (Ketoglutarate semialdehyde dehydrogenase (EC 1.2.1.26) # hydroxy-L-proline-inducible): 1 of 3 genomes (Pden_4865)
- hypM (Predicted hydroxyproline ABC transporter, substrate-binding protein): 1 of 3 genomes (Pden_4864)
- hypN (Predicted hydroxyproline ABC transporter, permease protein): 1 of 3 genomes (Pden_4863)
- hypP (Predicted hydroxyproline ABC transporter, permease protein): 1 of 3 genomes (Pden_4862)
- hypQ (Predicted hydroxyproline ABC transporter, ATP-binding protein): 1 of 3 genomes (Pden_4861)
- hypO (D-amino acid dehydrogenase (EC 1.4.99.1) family protein in hydroxy-L-proline catabolic cluster): 1 of 3 genomes (Pden_4860)
- hypA (Predicted hydroxyproline TRAP-type transport system, small permease component): 1 of 3 genomes (Pden_4858)
- hypB (Predicted hydroxyproline TRAP-type transport system, large permease component): 1 of 3 genomes (Pden_4857)
- hypC (Predicted hydroxyproline TRAP-type transport system, periplasmic component): 1 of 3 genomes (Pden_4856)
- hypX (Putative citrate/isocitrate isomerase or aconitase ## predicted from clustering to proline racemase): 1 of 3 genomes (Pden_4854)

Biological process: Proline and 4-hydrohyproline utilization
Effector: 4-hydroxyproline
Regulator family: GntR/Others
